Organism: Homo sapiens
Source: PhosphoSitePlus regulatory sites

Modified sites with a known effect (1):
- K6 ubiquitylation: __MDVGSkEVLMESP | domain SP_C-Propep | function: protein processing | process: endocytosis, induced | note: processing of proSFTPC to mature peptide | PMID 19423771

Protein: SFTPC (surfactant protein C)
Protein type: Lipid-binding
UniProt: P11686
